Leptin

Organism: Homo sapiens
Source: NetPath / Institute of Bioinformatics

Steps (the source gives no order):

Step 1: Binding
Participants: JAK2, IRS2
Location: cytoplasm
References, PMID: 15316008

Step 2: Binding
Participants: LEPR, PIK3R2:PIK3R1
Location: plasma membrane
Where:
  PIK3R2:PIK3R1 = complex of PIK3R2, PIK3R1
References, PMID: 15715521

Step 3: Binding
Participants: STAT3, NCOA3
Location: cytoplasm
References, PMID: 15313931

Step 4: Binding
Participants: STAT3, LEPR
Location: plasma membrane
References, PMID: 11445068

Step 5: Binding
Participants: STAT3, JAK2
Location: cytoplasm
References, PMID: 16306356

Step 6: Binding
Participants: JAK2, STAT5B
Location: cytoplasm
References, PMID: 16306356

Step 7: Binding
Participants: STAT3, SP1
Location: Nucleus
References, PMID: 16931573

Step 8: Binding
Participants: PIK3R2:PIK3R1, IRS2
Location: cytoplasm
References, PMID: 15715521, 15316008

Step 9: Binding
Participants: JAK2, IRS1
Location: cytoplasm
References, PMID: 15316008

Step 10: Binding
Participants: STAT3
Location: cytoplasm
References, PMID: 8710878

Step 11: Binding
Participants: JAK2, LEPR
Location: cytoplasm
References, PMID: 9092791

Step 12: Transport
Inputs: NFKB1 [cytoplasm]
Outputs: NFKB1 [Nucleus]
References, PMID: 16030096

Step 13: Transport
Inputs: STAT3 [cytoplasm]
Outputs: STAT3 [Nucleus]
References, PMID: 11585385, 16306356, 15677474

Step 14: Binding
Participants: IRS1, SH2B1
Location: cytoplasm
References, PMID: 15316008

Step 15: Binding
Participants: ITGB5, LEPR
References, PMID: 19910644

Step 16: Binding
Participants: JAK2, IRS1:SH2B1
Location: cytoplasm
Where:
  IRS1:SH2B1 = complex of IRS1, SH2B1
References, PMID: 15316008

Step 17: Binding
Participants: LEPR, IRS2
Location: cytoplasm
References, PMID: 15715521

Step 18: Binding
Participants: PTPN11, LEPR
Location: cytoplasm
References, PMID: 10449753

Step 19: Binding
Participants: IRS1, PIK3R2:PIK3R1
Location: cytoplasm
References, PMID: 15715521, 15316008

Step 20: Transport
Inputs: SLC2A4 [cytoplasm]
Outputs: SLC2A4 [plasma membrane]
References, PMID: 16497805

Step 21: Binding
Participants: STAT3, STAT1
Location: cytoplasm
References, PMID: 8710878

Step 22: Binding
Participants: PIK3R2:PIK3R1, KHDRBS1
Location: cytoplasm
References, PMID: 11748924

Step 23: Binding
Participants: STAT1
Location: cytoplasm
References, PMID: 8710878

Step 24: Binding
Participants: PDE3A, IRS1
Location: cytoplasm
References, PMID: 15886225

Step 25: Binding
Participants: LEP, LEPR
Location: plasma membrane
References, PMID: 9218470, 12226096

Step 26: Binding
Participants: IRS2, SH2B1
Location: cytoplasm
References, PMID: 15316008

Step 27: Binding
Participants: LEPR, IRS1
Location: cytoplasm
References, PMID: 15715521

Step 28: Binding
Participants: SOCS7, STAT3
Location: cytoplasm
References, PMID: 15677474

Step 29: Binding
Participants: PTPN11, GRB2
Location: cytoplasm
References, PMID: 15882975

Step 30: Binding
Participants: STAT3, KHDRBS1
Location: Nucleus
References, PMID: 11585385

Step 31: Binding
Participants: ITGAV:ITGB5, LEPR
Where:
  ITGAV:ITGB5 = complex of ITGAV, ITGB5
References, PMID: 19910644

Step 32: Transport
Inputs: STAT5B [cytoplasm]
Outputs: STAT5B [Nucleus]
References, PMID: 16306356

Step 33: Binding
Participants: JAK2, IRS2:SH2B1
Location: cytoplasm
Where:
  IRS2:SH2B1 = complex of IRS2, SH2B1
References, PMID: 15316008

Step 34: Phosphorylation
Inputs: MAP2K6
Outputs: MAP2K6 {phosphorylated}
Location: cytoplasm

Step 35: Phosphorylation
Inputs: IRS2
Outputs: IRS2 {phosphorylated}
Location: cytoplasm

Step 36: Phosphorylation
Inputs: IRS1
Outputs: IRS1 {phosphorylated}
Location: cytoplasm

Step 37: Phosphorylation
Inputs: ITGB5
Outputs: ITGB5 {phosphorylated}

Step 38: Phosphorylation
Inputs: STAT5B
Outputs: STAT5B {phosphorylated}
Location: cytoplasm

Step 39: Phosphorylation
Inputs: AKT1
Outputs: AKT1 {phosphorylated}
Location: cytoplasm

Step 40: Phosphorylation
Inputs: JAK2
Outputs: JAK2 {phosphorylated}
Location: cytoplasm
Enzyme or catalyst: JAK2
References, PMID: 11585385

Step 41: Phosphorylation
Inputs: PDE3A
Outputs: PDE3A {phosphorylated}
Location: cytoplasm

Step 42: Phosphorylation
Inputs: PDIA3
Outputs: PDIA3 {O-phospho-serine at 150}
Location: cytoplasm

Step 43: Phosphorylation
Inputs: TH
Outputs: TH {phosphorylated}
Location: cytoplasm

Step 44: Phosphorylation
Inputs: STAT3
Outputs: STAT3 {phosphorylated}
Location: cytoplasm
Enzyme or catalyst: JAK2
References, PMID: 16098827

Step 45: Phosphorylation
Inputs: KHDRBS1
Outputs: KHDRBS1 {phosphorylated}
Location: cytoplasm

Step 46: Phosphorylation
Inputs: RPS6KB1
Outputs: RPS6KB1 {phosphorylated}
Location: cytoplasm

Step 47: Phosphorylation
Inputs: MAP2K2
Outputs: MAP2K2 {phosphorylated}
Location: cytoplasm

Step 48: Phosphorylation
Inputs: MAPK14
Outputs: MAPK14 {phosphorylated}
Location: cytoplasm

Step 49: Phosphorylation
Inputs: STAT3
Outputs: STAT3 {phosphorylated}
Location: cytoplasm

Step 50: Phosphorylation
Inputs: HSPB1
Outputs: HSPB1 {phosphorylated}
Location: cytoplasm

Step 51: Phosphorylation
Inputs: GSK3A
Outputs: GSK3A {phosphorylated}
Location: cytoplasm

Step 52: Phosphorylation
Inputs: RAF1
Outputs: RAF1 {phosphorylated}
Location: cytoplasm

Step 53: Phosphorylation
Inputs: PRKCZ
Outputs: PRKCZ {phosphorylated}
Location: cytoplasm

Step 54: Phosphorylation
Inputs: PRKCE
Outputs: PRKCE {phosphorylated}
Location: cytoplasm

Step 55: Phosphorylation
Inputs: PTK2
Outputs: PTK2 {O4'-phospho-tyrosine at 861, O4'-phospho-tyrosine at 925, O4'-phospho-tyrosine at 397}
Location: cytoplasm

Step 56: Phosphorylation
Inputs: PTPN11
Outputs: PTPN11 {phosphorylated}
Location: cytoplasm

Step 57: Phosphorylation
Inputs: MAPK1
Outputs: MAPK1 {phosphorylated}
Location: cytoplasm

Step 58: Phosphorylation
Inputs: JAK3
Outputs: JAK3 {phosphorylated}
Location: cytoplasm
Enzyme or catalyst: JAK3
References, PMID: 11585385

Step 59: Phosphorylation
Inputs: EGFR
Outputs: EGFR {phosphorylated}
Location: plasma membrane

Step 60: Phosphorylation
Inputs: MAPKAPK2
Outputs: MAPKAPK2 {phosphorylated}
Location: cytoplasm

Step 61: Phosphorylation
Inputs: RPS6KA2
Outputs: RPS6KA2 {phosphorylated}
Location: cytoplasm

Step 62: Phosphorylation
Inputs: PTEN
Outputs: PTEN {phosphorylated}
Location: plasma membrane

Step 63: Phosphorylation
Inputs: MAP2K1
Outputs: MAP2K1 {phosphorylated}
Location: cytoplasm

Step 64: Phosphorylation
Inputs: JAK2
Outputs: JAK2 {phosphorylated}
Location: plasma membrane

Step 65: Phosphorylation
Inputs: RPS6
Outputs: RPS6 {phosphorylated}
Location: cytoplasm

Step 66: Phosphorylation
Inputs: MAP2K3
Outputs: MAP2K3 {phosphorylated}
Location: cytoplasm

Step 67: Phosphorylation
Inputs: ELK1
Outputs: ELK1 {phosphorylated}
Location: Nucleus

Step 68: Phosphorylation
Inputs: ATF2
Outputs: ATF2 {phosphorylated}
Location: cytoplasm

Step 69: Phosphorylation
Inputs: CFL2
Outputs: CFL2 {phosphorylated}
Location: cytoplasm

Step 70: Phosphorylation
Inputs: PRKCD
Outputs: PRKCD {phosphorylated}
Location: cytoplasm

Step 71: Phosphorylation
Inputs: MAPK3
Outputs: MAPK3 {phosphorylated}
Location: cytoplasm

Step 72: Phosphorylation
Inputs: IRS1
Outputs: IRS1 {phosphorylated}
Location: cytoplasm
Enzyme or catalyst: JAK2
References, PMID: 15316008

Step 73: Phosphorylation
Inputs: IRS2
Outputs: IRS2 {phosphorylated}
Location: cytoplasm
Enzyme or catalyst: JAK2
References, PMID: 15316008

Step 74: Phosphorylation
Inputs: SP1
Outputs: SP1 {phosphorylated}
Location: Nucleus

Step 75: Phosphorylation
Inputs: GSK3B
Outputs: GSK3B {phosphorylated}
Location: cytoplasm

Members (47): AKT1, ATF2, CFL2, EGFR, ELK1, GRB2, GSK3A, GSK3B, HSPB1, ITGAV, ITGB5, JAK2, JAK3, KHDRBS1, LEP, LEPR, MAP2K1, MAP2K2, MAP2K3, MAP2K6, MAPK1, MAPK14, MAPK3, MAPKAPK2, NCOA3, NFKB1, PDE3A, PDIA3, PIK3R1, PIK3R2, PRKCD, PRKCE, PRKCZ, PTEN, PTK2, PTPN11, RAF1, RPS6, RPS6KA2, RPS6KB1, SLC2A4, SOCS7, SP1, STAT1, STAT3, STAT5B, TH
Mammalia genes: IRS1, IRS2, SH2B1